MNXR100486: H2 phosphoethanolaminyl transferase, endoplasmic reticulum

Reaction: phosphatidylethanolamine + G00146 = Diacylglycerol (homo sapiens) + Phosphoethanolaminyl-mannosyl-glucosylaminyl-acylphosphatidylinositol (H5)
Not balanced or not checked.
Compounds:
- phosphatidylethanolamine (MNXM115; chebi:16038), C7H12NO8P*2, charge 0, SMILES [*]C(=O)OCC(COP(=O)(O)OCCN)OC([*])=O
- G00146 (MNXM6329; keggG:G00146)
- Diacylglycerol (homo sapiens) (MNXM738565; biggM:dag_hs), C47H68O5, charge 0, SMILES CCC=CC/C=C\C/C=C\C/C=C\C/C=C\CC=CCCC(=O)OC[C@H](CO)OC(=O)CC/C=C\C/C=C\C/C=C\C/C=C\C/C=C\C/C=C\CC
- Phosphoethanolaminyl-mannosyl-glucosylaminyl-acylphosphatidylinositol (H5) (MNXM9023; biggM:emgacpail_hs)

The same reaction in each source database:
- BiGG H2ETer (H2 phosphoethanolaminyl transferase, endoplasmic reticulum): Diacylglycerol (homo sapiens) + Phosphoethanolaminyl-mannosyl-glucosylaminyl-acylphosphatidylinositol (H5) = Mannosyl-glucosaminyl-acylphosphatidylinositiol (H2) + Phosphatidylethanolamine (homo sapiens)
